SEL1L: innate immunity interactions
Curated in InnateDB. Organism: Homo sapiens.

Complex of 28 interactors (physical association). anti tag coimmunoprecipitation, epithelial cell, embryonic kidney cell line, PMID 21903422
SEL1L interacts with HNF1A (physical association; SEL1L dna). chromatin immunoprecipitation assays, hepatocyte, liver, PMID 14988562